A compound

[Properties]
- Formula: C12H22O
- Exact mass: 182.1671
- Mol weight: 182.30

[Reactions]
- trans,trans-Farnesyl diphosphate + 2 H2O <=> this compound + Diphosphate + Acetone (R08543, EC 4.1.99.16, 4.2.3.22)
- (1E,4S,5E,7R)-Germacra-1(10),5-dien-11-ol + H2O <=> this compound + Acetone (R09487, EC 4.1.99.16)

[Pathways]
- Sesquiterpenoid and triterpenoid biosynthesis (map00909)
- Biosynthesis of secondary metabolites (map01110)

[Classification]
- Lipids > PR  Prenol lipids > PR01 Isoprenoids > PR0103 C15 isoprenoids (sesquiterpenes) > PR010309 Germacrane sesquiterpenoids
- Phytochemical compounds > Terpenoids > Sesquiterpenoids (C15) > Germacrenes

This compound is Geosmin.
KEGG compound C16286
Also called: (-)-Geosmin; trans-1,10-Dimethyl-trans-9-decalol

[Cross-references]
- CAS: 19700-21-1
- PubChem: 47205594
- ChEBI: 46702
- KNApSAcK: C00013224
- J-GLOBAL: J3.785K
